Organism: Homo sapiens
Source: UniProt tissue, tissue

Members (5):
DDX25, FNBP1, GCNA, PTCHD3, UIMC1

Category: Germ cells of the testis